Elucidating the Multi-Target Anti-Pruritic Mechanism of Polygonatum odoratum via Integrated Network Pharmacology, Molecular Simulations, and GEO Dataset Validation
Elucidating the Multi-Target Anti-Pruritic Mechanism of Polygonatum odoratum via Integrated Network Pharmacology, Molecular Simulations, and GEO Dataset Validation. Jiabei Chen, et al. Curr Issues Mol Biol. 2026 Apr;48(4). PMC13115042, F5

The “drug-component-target-pathway” network of Polygonatum odoratum in the treatment of pruritus

Candidate Homo sapiens genes, from OCR of the figure and alias matching: AR, KDR, SHH, ACHE, SYK, MMP3, INSR, SHBG, ABL1, MTOR, HSD11B2, EDNRA, PPARD, KIT, DRD2, PLG, VCP, ESR2, EP300, HPGDS, SRC, MMP14, ATP4A, HMGCR, RXRA, VDR, TBXA2R, THRB, MMP9, BCHE, PLA2G2A, MMP7, CTSB, G6PD, EGFR, GUSB, EPHB4, CDK4, GSK3B, RPS6KB1, MMP12, CHRM2, NOS2, CTSL, BRAF, BCL2, TNF, FLT3, CDK2, PTGS2, AKT2, MMP2
